One subsystem of iAM_Pv461, a genome-scale metabolic model of Plasmodium vivax Sal-1: 4 reactions and 4 genes.
The model file names no subsystems; reactions are grouped by the subsystem or pathway that their identifiers have in BiGG, VMH, KEGG or MetaCyc, so a group may be only a fragment of its pathway.

reaction | equation | compartment | EC | gene rule | PMID
3-Mercaptolactate:NAD+ oxidoreductase irreversible | H+ + Mercaptopyruvate + NADH ⇌ 3-Mercaptolactate + NAD+ | cytosol | 1.1.1.27 | PVX_114050 or PVX_116630 | -
3-mercaptopyruvate sulfurtransferase | Hydrogen cyanide + Mercaptopyruvate → H+ + Pyruvate + Thiocyanate | cytosol | 2.8.1.2 | PVX_084355 | -
L-Cysteate:2-oxoglutarate aminotransferase | L-Cysteate + 2-Oxoglutarate ⇌ 3-Sulfopyruvate + L-Glutamate | cytosol | 2.6.1.1 | PVX_003655 | -
3-sulfino-alanine transaminase (irreversible) | 3-Sulfino-L-alanine + 2-Oxoglutarate + H+ ⇌ 3-Sulfinopyruvate + L-Glutamate | cytosol | 2.6.1.1 | PVX_003655 | -

Genes: PVX_114050, PVX_116630, PVX_084355, PVX_003655

Subsystem: Cysteine Metabolism